Pathway figure: Heparan Sulfate (HS) biosynthetic pathway
Paper: Downstream Products are Potent Inhibitors of the Heparan Sulfate 2-O-Sulfotransferase. David F. Thieker, et al. Sci Rep. 2018;8:11832. PMC6081452, F1

Caption: Heparan Sulfate (HS) biosynthetic pathway. After formation of the linkage region and polymerization of the chain (not shown), the chains undergo five modification steps catalyzed by corresponding enzymes, including the GlcNAc N-Deacetylase-N-Sulfotransferase (NDST), GlcA C5 Epimerase (HSEpi), 2-O-Sulfotransferase (HS2ST), 6-O-Sulfotransferase (HS6ST), and 3-O-Sulfotransferase (HS3ST). Differences from the products of the individual enzymes are highlighted in red. Five hexasaccharides were synthesized for this study and are numbered accordingly.
